Sterol Biosynthesis in Methanosarcina acetivorans C2A
Subsystem of OptFlux repository model iVS941, a genome-scale metabolic model of Methanosarcina acetivorans C2A. It holds 3 reactions and 1 gene.
The model file names no subsystems; reactions are grouped by the subsystem or pathway that their identifiers have in BiGG, VMH, KEGG or MetaCyc, so a group may be only a fragment of its pathway.

reaction | equation | compartment | EC | gene rule | PMID
MEVK1: mevalonate kinase atp | ATP + R Mevalonate → R 5 Phosphomevalonate + ADP + H | cytosol | 2.7.1.36 | MA_RS03165 [MA0602] | -
PMEVK: phosphomevalonate kinase | R 5 Phosphomevalonate + ATP → R 5 Diphosphomevalonate + ADP | cytosol | 2.7.4.2 | - | -
DPMVD: diphosphomevalonate decarboxylase | R 5 Diphosphomevalonate + ATP → ADP + CO2 + Isopentenyl diphosphate + Phosphate | cytosol | 4.1.1.33 | - | -